Rifaximin
Homo sapiens, Comparative Toxicogenomics Database, MeSH D000078262

Rifaximin results in increased expression of mRNA:
- ABCB1, CYP3A4 (PMID 21141967)
- NR1I2 (PMID 21599020)

Rifaximin results in increased activity of protein:
- NR1I2 (PMID 27506419)

Interactions in context:
- [NR1I2 results in increased susceptibility to Rifaximin] which results in increased expression of ABCB1A mRNA (PMID 22790967)
- [NR1I2 results in increased susceptibility to Rifaximin] which results in increased expression of ACTA2 mRNA (PMID 22790967)
- [NR1I2 results in increased susceptibility to Rifaximin] which results in increased expression of APOA4 mRNA (PMID 22790967)
- [NR1I2 results in increased susceptibility to Rifaximin] which results in increased expression of CD36 protein (PMID 22790967)
- [NR1I2 results in increased susceptibility to Rifaximin] which results in increased expression of CFD mRNA (PMID 22790967)
- [NR1I2 results in increased susceptibility to Rifaximin] which results in increased expression of CIDEC mRNA (PMID 22790967)
- [NR1I2 results in increased susceptibility to Rifaximin] which results in increased expression of COL1A1 mRNA (PMID 22790967)
- [NR1I2 results in increased susceptibility to Rifaximin] which results in increased expression of CYP3A11 mRNA (PMID 22790967)
- [NR1I2 results in increased susceptibility to Rifaximin] which results in increased expression of CYP7A1 protein (PMID 22790967)
- [NR1I2 results in increased susceptibility to Rifaximin] which results in increased expression of CYP7B1 protein (PMID 22790967)
- [NR1I2 results in increased susceptibility to Rifaximin] which results in increased expression of DGAT2 mRNA (PMID 22790967)
- [NR1I2 results in increased susceptibility to Rifaximin] which results in increased expression of FABP2 protein (PMID 22790967)
- [NR1I2 results in increased susceptibility to Rifaximin] which results in increased expression of LTA mRNA (PMID 22790967)
- [NR1I2 results in increased susceptibility to Rifaximin] which results in increased expression of NR1H4 protein (PMID 22790967)
- bis(2-ethylhexyl) 2,3,4,5-tetrabromophthalate inhibits the reaction [Rifaximin results in increased activity of NR1I2 protein] (PMID 27506419)
- bisphenol AF inhibits the reaction [Rifaximin results in increased activity of NR1I2 protein] (PMID 30408883)
- bisphenol AF metabolite inhibits the reaction [Rifaximin results in increased activity of NR1I2 protein] (PMID 30408883)
- NR1I2 results in increased susceptibility to Rifaximin (PMID 22790967)
- [NR1I2 results in increased susceptibility to Rifaximin] which results in increased abundance of Triglycerides (PMID 22790967)
- [NR1I2 results in increased susceptibility to Rifaximin] which results in increased expression of PPARG mRNA (PMID 22790967)
- Rifaximin binds to and results in increased activity of NR1I2 protein (PMID 22790967)
- [Rifaximin binds to and results in increased activity of NR1I2 protein] which results in decreased susceptibility to Trinitrobenzenesulfonic Acid (PMID 21599020)
